One subsystem of Published model iMP429_fixed, a genome-scale metabolic model of an organism that the file does not name: 3 reactions and 6 genes.
The model file names no subsystems; reactions are grouped by the subsystem or pathway that their identifiers have in BiGG, VMH, KEGG or MetaCyc, so a group may be only a fragment of its pathway.

1. cysteine synthase Selenide
   O-Acetyl-L-serine + Selenide <-> Acetate + L_Selenocysteine  (cytosol)
   Genes: stu0846 or stu0366

2. dihydroxy acid dehydratase 2 3 dihydroxy 3 methylpentanoate
   (R)-2,3-Dihydroxy-3-methylpentanoate -> R 2 Oxo 3 methylpentanoate + H2O  (cytosol)
   Genes: stu1874 or stu1604

3. formylmethionine deformylase, EC 3.5.1.31
   N Formyl L methionine + H2O -> Formate + L-Methionine  (cytosol)
   Genes: stu0431 or stu0151

Genes: stu0846, stu0366, stu1874, stu1604, stu0431, stu0151

Subsystem: Amino acids and related molecules